Organism: Homo sapiens
Type: enzyme
EC: 2.7.10.1
Location: Membrane; Single-pass type I membrane protein
General function: Involved in ephrin receptor activity
Specific function: Receptor for members of the ephrin-A family. Binds to ephrin-A1, -A4 and -A5. Binds more poorly to ephrin-A2 and -A3. May play a role in a signal transduction process involved in hindbrain pattern formation
Domains: SAM_2 (PF07647), Pkinase_Tyr (PF07714), Ephrin_lbd (PF01404), fn3 (PF00041)

Associated metabolites:
Adenosine triphosphate; ADP

Gene Ontology:
Component: integral to plasma membrane; cell part; integral to membrane; intrinsic to membrane; membrane part; membrane
Function: ephrin receptor activity; binding; transmembrane receptor protein tyrosine kinase activity; protein tyrosine kinase activity; protein kinase activity; catalytic activity; protein binding; transferase activity; transferase activity, transferring phosphorus-containing groups; atp binding; adenyl ribonucleotide binding; kinase activity; adenyl nucleotide binding; purine nucleoside binding; nucleoside binding
Process: protein amino acid phosphorylation; metabolic process; transmembrane receptor protein tyrosine kinase signaling pathway; enzyme linked receptor protein signaling pathway; phosphate metabolic process; phosphorylation; cell surface receptor linked signaling pathway; signaling pathway; signaling; cellular metabolic process; phosphorus metabolic process

References:
PMID 15489334, PMID 19369195, PMID 18083107, PMID 19534553, PMID 17344846, PMID 7898931

Protein: Ephrin type-A receptor 4 (gene EPHA4, UniProt P54764, HMDBP01429, locus 2q36.1); also called EK8, EPH-like kinase 8, Tyrosine-protein kinase TYRO1, Tyrosine-protein kinase receptor SEK, hEK8